Fatty acid biosynthesis in Acinetobacter baumannii AYE
Subsystem of Curated model of A. baumannii AYE (BioModels MODEL2406250007), a genome-scale metabolic model of Acinetobacter baumannii AYE. It holds 4 reactions and 16 genes.

1. Acetyl-CoA carboxylase (ACCOAC), EC 6.4.1.2
   Acetyl-CoA + ATP + Bicarbonate → ADP + H+ + Malonyl CoA C24H33N7O19P3S + Phosphate  (cytosol)
   Genes: (ABAYE_RS03615 or ABAYE_RS08035 or ABAYE_RS08040 or ABAYE_RS15725) and (ABAYE_RS08035 or ABAYE_RS11585 or ABAYE_RS12285)

2. Malonyl-CoA-ACP transacylase (MCOATA), EC 2.3.1.85, 2.3.1.86, 2.3.1.0, 2.3.1.39, 2.3.1.-
   Acyl carrier protein + Malonyl CoA C24H33N7O19P3S → CoA + Malonyl-[acyl-carrier protein]  (cytosol)
   Genes: ABAYE_RS11295 or ABAYE_RS14920

3. Acetyl-CoA ACP transacylase (ACOATA), EC 2.3.1.180, 2.3.1.85, 2.3.1.86, 2.3.1.179, 2.3.1.-, 2.3.1.38, 2.3.1.41
   Acyl carrier protein + Acetyl-CoA → Acetyl-ACP + CoA  (cytosol)
   Genes: ABAYE_RS12850

4. PPACO
   Acyl carrier protein + Propanoyl-CoA → CoA + Propanoyl-ACP  (cytosol)
   Genes: ABAYE_RS07935 or ABAYE_RS08850 or ABAYE_RS11380 or (ABAYE_RS14915 and ABAYE_RS16180 and ABAYE_RS14690 and ABAYE_RS12850 and ABAYE_RS08270)